A drug

Properties:
- Formula: C28H34N10O2
- Exact mass: 542.2866
- Mol weight: 542.64

Efficacy:
- Bruton's tyrosine kinase inhibitor

Targets:
- BTK

Pathways of the targets:
- NF-kappa B signaling pathway (hsa04064)
- B cell receptor signaling pathway (hsa04662)

Class:
- Antineoplastic
- DG01918  Tyrosine kinase inhibitor
- DG02022  BTK inhibitor

This drug is Corubrutinib (USAN).
KEGG drug D13261

Classification:
- Drug groups > Antineoplastic > DG01918  Tyrosine kinase inhibitor > DG02022  BTK inhibitor
- Target-based classification of drugs > Protein kinases > Non-receptor tyrosine kinases > TEC family > BTK

Comment:
- Treatment of multiple sclerosis

Cross-references:
- CAS: 2247614-80-6
- PubChem: 527701164
